perchlorate
Mus musculus, Comparative Toxicogenomics Database, MeSH C494474

Perchlorate results in increased expression of protein:
- Slc5a5, Tshb (PMID 17332529)

Perchlorate results in decreased expression of protein:
- Tg (PMID 17332529)

Interactions in context:
- [Methimazole co-treated with perchlorate] results in increased expression of MIR133A1 mRNA (PMID 20808432)
- [Methimazole co-treated with perchlorate] results in increased expression of MIR133B mRNA (PMID 20808432)
- [Methimazole co-treated with perchlorate] results in increased expression of MIR135B mRNA (PMID 20808432)
- [Methimazole co-treated with perchlorate] results in decreased expression of MIR148A mRNA (PMID 20808432)
- [Methimazole co-treated with perchlorate] results in increased expression of MIR199B mRNA (PMID 20808432)
- [Methimazole co-treated with perchlorate] results in increased expression of MIR206 mRNA (PMID 20808432)
